IK: innate immunity interactions
Curated in InnateDB. Organism: Homo sapiens.

RNF2 (RING1B) physically associates with IK (physical association). coimmunoprecipitation, epithelial cell, prostate gland, PMID 24457600